ZNF562: innate immunity interactions
Curated in InnateDB. Organism: Homo sapiens.

ZNF562 interacts with CBX5 (physical association). anti tag coimmunoprecipitation, epithelial cell, embryonic kidney cell line, PMID 26186194
ZNF562 interacts with ISLR (physical association). anti tag coimmunoprecipitation, epithelial cell, embryonic kidney cell line, PMID 26186194
ZNF562 interacts with KBTBD6 (physical association). anti tag coimmunoprecipitation, epithelial cell, embryonic kidney cell line, PMID 26186194
ZNF562 interacts with KNG1 (physical association). anti tag coimmunoprecipitation, epithelial cell, embryonic kidney cell line, PMID 26186194
ZNF562 interacts with PRAME (physical association). anti tag coimmunoprecipitation, epithelial cell, embryonic kidney cell line, PMID 26186194
ZNF562 interacts with RNF187 (physical association). anti tag coimmunoprecipitation, epithelial cell, embryonic kidney cell line, PMID 26186194
ZNF562 interacts with SMARCAD1 (physical association). anti tag coimmunoprecipitation, epithelial cell, embryonic kidney cell line, PMID 26186194
ZNF562 interacts with TRIM39 (physical association). anti tag coimmunoprecipitation, epithelial cell, embryonic kidney cell line, PMID 26186194
ZNF562 interacts with TRIM41 (physical association). anti tag coimmunoprecipitation, epithelial cell, embryonic kidney cell line, PMID 26186194
ZNF562 interacts with ZNF561 (physical association). anti tag coimmunoprecipitation, epithelial cell, embryonic kidney cell line, PMID 26186194